Candidate Homo sapiens genes, from OCR of the figure and alias matching: FBXW7, SCPEP1, DICER1, DHX58

Caption: Regulatory mechanism of RNA silencing by LGP2. The left panel shows the RNA silencing pathway in the absence of LGP2. TRBP recruits TRBP-bound pre-miRNA to Dicer to promote miRNA maturation. Mature miRNA is loaded onto AGO protein to form active RISC, resulting in the repression of target genes. The right panel shows the inhibitory mechanism of the RNA silencing pathway in the presence of LGP2. LGP2 interacts with the dsRNA-binding site of TRBP to prevent pre-miRNA recruitment, resulting in the repression of TRBP-bound pre-miRNA activity, which leads to target gene upregulation.
Paper: LGP2 virus sensor regulates gene expression network mediated by TRBP-bound microRNAs. Tomoko Takahashi, et al. Nucleic Acids Res. 2018 Sep 28;46(17):9134-9147. PMC6158488, Figure 7
Pathway figure: Regulatory mechanism of RNA silencing by LGP2
